Pathway figure: A specialized flavone biosynthetic pathway has evolved in the medicinal plant, Scutellaria baicalensis
Paper: A specialized flavone biosynthetic pathway has evolved in the medicinal plant, Scutellaria baicalensis. Qing Zhao, et al. Sci Adv. 2016 Apr;2(4):e1501780. PMC4846459, F7

Caption: The proteins labeled in red are those for which genes encoding specific isoforms are reported in this study.
